PNOC (prepronociceptin)
Signalling relations curated in SPIKE. Organism: Homo sapiens.

- Upstream: MYC inhibits (-) PNOC by transcription regulation. MYC putative target genes [Zeller 2006, PMID 17093053]
- Interacts with: OPRL1 (IP) [PMID 16189514]